# heparin lyase
KEGG ortholog K19050
Symbol: hepA
EC: 4.2.2.7

[Functional classification]
  KEGG Orthology (KO) > Not Included in Pathway or Brite > Unclassified: metabolism > Enzymes with EC numbers
  Enzymes > 4. Lyases > 4.2  Carbon-oxygen lyases > 4.2.2  Acting on polysaccharides > 4.2.2.7  heparin lyase

[Cross-references]
  GO: 0047488
  CAZy: PL13

[References]
  Sasisekharan R et al. Cloning and expression of heparinase I gene from Flavobacterium heparinum. Proc Natl Acad Sci U S A 90:3660-4 (1993) PMID:8475114
